Intrathyroidal feedforward and feedback network regulating thyroid hormone synthesis and secretion
Intrathyroidal feedforward and feedback network regulating thyroid hormone synthesis and secretion. Li Jing, et al. Front Endocrinol (Lausanne). 2022;13:992883. PMC9519864, F1

TSHR-mediated GPCR signal transduction pathways leading to TH synthesis and secretion and thyrocyte proliferation. Multiple feedforward motifs operate here. TSH activates TSHR leading to the dissociation of G proteins into Gα and Gβγ subunits. TSH can activate Gαs to stimulate the production of cAMP, which then activates PKA. PKA can sequentially activate PI3K, p70s6k and AKT, as well as Rap1, Ras, and MAPK. High-concentration TSH can activate Gαq/11 and Gαi/o. Gαq/11 can activate PLC to convert PIP2 into DAG and IP3, which activate PKC and PKC activates MAPK. Both Gαi/o and PLC inhibit the cAMP/PKA pathway, which can in turn inhibits PLC/PKC. Gα13 can activate the MAPK pathway, and Gβγ activates the PI3K/AKT pathway. MAPK and p70s6k can stimulate DNA synthesis and proliferation of thyrocytes. By regulating thyroid specific functional genes directly or through TTFs, PKA, AKT, PKC, and CREB regulate TH synthesis and secretion. Colors of molecule blocks are arbitrary. Solid lines: direct regulation, dotted lines: direct regulation not established, solid arrow heads: activation, blunted arrow heads: inhibition, dotted arrow heads: activation or inhibition, open arrow heads: mass flux, asterisk: phosphorylation. Unless otherwise specified, similar color scheme and denotations apply to all other figures.

Possible Mus musculus genes, matched automatically to the figure's text: Tshr, ac, ras
